tryptophan degradation X (mammalian, via tryptamine)

Organism: Homo sapiens
Source: HumanCyc 17.1

Identifier: PWY-6307
Pathway class: L-tryptophan Degradation
Evidence: computational, experimental
References: PMID 8098507, 6158559, 12538805, 6131537, 6181210, 6645790, 3689382

Summary:
General Background In mammals L-tryptophan is an essential amino acid that must be obtained in the diet. It is utilized in protein synthesis and in biosynthesis of the neurotransmitter serotonin. It is catabolized via the kynurenine pathway in most tissues. This pathway is the major catabolic route of L-tryptophan in mammals, as well as an anabolic source of NAD+. L-tryptophan is also catabolized via the serotonergic pathway in the central nervous system (CNS), producing serotonin and other indoleamines. Metabolites of the kynurenine pathway are involved in many biological processes. In the CNS products of both pathways have consequences for the modulation of physiology and behavior and for the pathophysiology of some diseases (in [PMID 18282734], [PMID 9291104] and reviewed in [PMID 16942634] and [PMID 15018833]). See pathways tryptophan degradation to 2-amino-3-carboxymuconate semialdehyde and its pathway links and pathway serotonin and melatonin biosynthesis. About This Pathway The trace amine tryptamine is produced in the brain and possibly other tissues by the decarboxylation of L-tryptophan. tryptamine is believed to function as a neurotransmitter or neuromodulator in the CNS of mammals (in [PMID 12538805]). It is catabolized by monoamine oxidase A catalyzed oxidation to (indol-3-yl)acetaldehyde. This aldehyde can then be oxidized to (indol-3-yl)acetate by an undetermined isoform of aldehyde dehydrogenase (EC 1.2.1.3), or reduced to (indol-3-yl)ethanol (tryptophol) by aldehyde reductase in the presence of NADPH ([PMID 12538805, 4146452] and in [PMID 8098507]). It was previously suggested that the cytochrome P450 isozyme CYP2D6 mediates the oxidative deamination of tryptamine, but later work showed that monoamine oxidase A was responsible for this activity [PMID 12538805]. An additional metabolite of tryptamine has been identified as (4R)-2-(3-indolylmethyl)-1,3-thiazolidine-4-carboxylate, a condensation product of (indol-3-yl)acetaldehyde and free L-cysteine present in brain tissue. Its formation in vitro is spontaneous and its bioligical function is unknown [PMID 3689382, 3373215]. Reviewed in [PMID 8098507].

Reactions in order:
1. H+ + L-tryptophan => CO2 + tryptamine (EC 4.1.1.28; AROMATIC-L-AMINO-ACID-DECARBOXYLASE-RXN)
   enzyme: L-tryptophan decarboxylase, encoded by DDC; cofactors: pyridoxal 5'-phosphate; evidence: experimental, PMID 4091266. Note: This enzyme was assayed using 5-hydroxy-L-tryptophan as substrate [PMID 4091266]. Aromatic L-amino-acid decarboxylase (AADC) is a pyridoxal 5-phosphate (PLP)-dependent enzyme that catalyzes the decarboxylation of both L-dopa and 5-hydroxy-L-tryptophan to the catecholamine dopamine and indoleamine serotonin respectively [PMID 1540578]. It is also indirectly involved in the synthesis of noradrenaline [PMID 12116187]. Originally thought to be multiple enzymes, a single gene was cloned that could act on multiple substrates. Human AADC purified from a pheochromocytoma consists of a 50 kDa protein [PMID 4091266]).The human (and rat) AADC gene undergoes alternative splicing to generate 2 transcripts with identical coding regions that generate a 480 aa protein [PMID 1540578], and a third alternative splice site in exon 3 generates a unique protein isoform of 442 aa [PMID 8848255, 7595534]. This form does not appear to catalyze serotonin synthesis or affect the activity of AADC480 [PMID 7595534].The enzyme was determined to be a homodimer [PMID 2374548, 6661425]. The human aromatic L-amino acid decarboxylase gene is localized to chromosome 7p11 [PMID 1612608]. Inhibitors include heterocyclic amines, such as 3-amino-1-methyl-5H-pyrido-(4,3-b)-indole (Ki=163 µM) and 2-amino-3-methyl-9H-pyrido-(2,3-b)-indole, which compete with pyridoxal-5-phosphate [PMID 2243617]. Clozapine used to treat dopaminergic psychosis in Parkinson's disease, can modulate AADC activity in the brains of Parkinson's patients [PMID 16415089]. AADC expression has been found in a rat insulinoma cell line and may be a β cell autoantigen in type I diabetes [PMID 7567987]. The enzyme is overexpressed at the mRNA level in prostate cancer and may have the potential to serve as a novel biomarker [PMID 18586020]. AADC deficiency is a rare inborn error that leads to a combined insufficiency of catecholamines and serotonin, associated with autonomic dysfunction, developmental delay and oculogyric crises [PMID 15079002]. Formerly EC 4.1.1.26 and EC 4.1.1.27.
2. H2O + oxygen + tryptamine => ammonia + H+ + indole acetaldehyde + hydrogen peroxide (EC 1.4.3.4; RXN-1401)
   enzyme: tryptamine deaminase, encoded by MAOB; evidence: experimental, PMID 16402116. Note: Eukaryotic mitochondrial monoamine oxidase (MAO) catalyze the oxidative deamination of primary and secondary aromatic amines to imines, with concomitant reduction of oxygen to hydrogen peroxide [PMID 15111100]. It is an outer membrane mitochondrial enzyme comprising of two isoforms, amine oxidase A and monoamine oxidase B, encoded by two different genes located on the X chromosome locus p11.2-11.4 [PMID 2744764]. The two genes comprise of 15 exons with similar exon-intron organization and share about 70% sequence identity at the amino acid level [PMID 2023912][PMID 3387449][PMID 4291912]. Dopamine, tyramine, and tryptamine are common substrates. MAO is a flavo-protein with FAD as a cofactor [PMID 7626622]. Monoamine oxidase B (MAO B) preferentially oxidizes the arylalkylamines phenylethylamine and benzylamine and is irreversibly inactivated by the inhibitors deprenyl and tranylcypromine [PMID 11753429][PMID 12913124]. Its main role may be the metabolism of exogenous amines to prevent their possible function as pseudo neurotransmitters [PMID 3387449]. The xenobiotic 1-methyl-4-phenyl-1,2,3,6-tetrahydropyridine (MPTP) is oxidized by MAO B in rodents to form a neurotoxin that can cause permanent Parkinsonian symptoms [PMID 6428396]. MAO B is widely expressed in both the CNS (serotonergic neurons and astrocytes) and periphery (platelets and lymphocytes). Low platelet MAO B activity was implicated in bipolar disorders, suicidal behavior and addiction [PMID 11956220]. Abnormal increase in MAO B activity in later life has been implicated in neurodegenerative diseases such as Parkinsons disease, Alzheimers disease and Huntingtons disease. MAO B expression can be induced by protein kinase C activation and MAPK signaling [PMID 11956220]. The native enzyme has been purified from bovine kidney mitochondria [PMID 4822497], rat and human liver mitochondria [PMID 851417] and human platelets [PMID 2297358]. The 1.7 Å resolution crystal structure of the human enzyme has been determined, revealing the enzyme to be dimeric with a C-terminal transmembrane helix from each monomer anchoring the protein to the membrane [PMID 15027868, 15111100, 11753429]. Recombinant human liver monoamine oxidase B has been expressed at high levels and characterized in Komagataella pastoris [PMID 11049757, 11812236].
3. H+ + indole acetaldehyde + NADPH => NADP+ + indole-3-ethanol (EC 1.1.1.2; RXN-10717)
   enzyme: Alcohol dehydrogenase [NADP+], encoded by AKR1A1
4. H2O + indole acetaldehyde + NAD+ => indole-3-acetate + 2 H+ + NADH (EC 1.2.1.3; RXN-10715)
   enzyme: indole acetaldehyde dehydrogenase, encoded by ALDH3A2; located in peroxisomal membrane. Note: Mutations in gene HS01061 encoding fatty aldehyde dehydrogenase are responsible for Sjogren-Larsson syndrome, a rare autosomal recessive neurocutaneous disorder characterized by mental retardation, spasticity and ichthyosis [PMID 10577908, 8528251, 7485163, 7894487]. This fatty aldehyde dehydrogenase was suggested to be involved in the α-oxidation of 3-methyl-branched fatty acids [PMID 9662422]. Later work identified this enzyme as being involved the breakdown of phytol. Fibroblasts derived from Sjogren Larsson syndrome patients were found to be defcient in the conversion of phytol to phytenate, suggesting the involvement of this enzyme in the conversion of phytol to phytenate via phytenal [PMID 15110319]. The gene encoding this enzyme is expressed in a variety of tissues, although the expression level in liver and skeletal muscle was higher than in other tissues [PMID 9070922]. Human cell lines expressing splice variants of the mouse enzyme were studied imunochemically. Variant FALDH-V was detected only in peroxisomal membranes. The remaining variants, including the predominant form FALDH-N, were detected in the endoplasmic reticulum. Metabolomics analysis showed that the FALDH-V variant is the key enzyme in the degradation of phytol and phytanate. However both variants were suggested to protect peroxisomes against oxidative stress [PMID 17510064]. See pathways phytol degradation, fatty acid α-oxidation II and fatty acid α-oxidation III.
   follows step 2

Genes (6): DDC, MAOB, AKR1A1, ALDH3A2, ALDH3B1, MAOA
